Organism: Porphyromonas gingivalis (strain ATCC BAA-308 / W83)

Sub-pathway: 1,4-dihydroxy-2-naphthoate from chorismate
Step 2 of 7: 2-succinyl-5-enolpyruvyl-6-hydroxy-3-cyclohexene-1-carboxylate synthase, gene menD (PG_1524), UniProt Q7MUI9, EC 2.2.1.9
  isochorismate + 2-oxoglutarate + H(+) = 5-enolpyruvoyl-6-hydroxy-2-succinyl-cyclohex-3-ene-1-carboxylate + CO2 [RHEA:25593]
  Cofactors: Mg(2+), Mn(2+), thiamine diphosphate
  Function: Catalyzes the thiamine diphosphate-dependent decarboxylation of 2-oxoglutarate and the subsequent addition of the resulting succinic semialdehyde-thiamine pyrophosphate anion to isochorismate to yield 2-succinyl-5-enolpyruvyl-6-hydroxy-3-cyclohexene-1-carboxylate (SEPHCHC).
  Evidence for the pathway: by sequence model

Pathway: 1,4-dihydroxy-2-naphthoate biosynthesis (quinol/quinone metabolism) in Porphyromonas gingivalis (strain ATCC BAA-308 / W83).
